One subsystem of OptFlux repository model iBT721, a genome-scale metabolic model of Lactiplantibacillus plantarum WCFS1: 1 reaction and 1 gene.

1. glycerate kinase, EC 2.7.1.31
   ATP + R Glycerate → 3 Phospho D glycerate + ADP + H  (cytosol)
   Genes: lp_3266

Subsystem: Glyoxylate Metabolism